The modulation of glucose metabolism by HPV oncoproteins favor glycolysis instead of OXPHOS
Regulation of Cellular Metabolism by High-Risk Human Papillomaviruses. Imelda Martínez-Ramírez, et al. Int J Mol Sci. 2018 Jul;19(7):1839. PMC6073392, Figure 4

The modulation of glucose metabolism by HPV oncoproteins favor glycolysis instead of OXPHOS. HR-HPV E6 oncoproteins promote glucose uptake through the overexpression of glucose transporters GLUT and SGLT. Both E6 and E7 oncoproteins induce the expression of hexokinase, enzyme associated to the first step of glucose metabolism. Moreover, E6 can promote nucleotide synthesis through the degradation of p53, which is an antagonist of glucose 6-P-dehidrogenase, a key enzyme in the pentose phosphate pathway (PPP). The glycolytic pathway is carried out in two phases. First, in the preparatory or glucose activation phase, a six-carbon glucose molecule breaks down into two molecules with three carbons each: one glyceraldehyde-3-phosphate and the other is dihydroxyacetone phosphate, which is transformed into glyceraldehyde-3-phosphate. In these reactions, two molecules of ATP are consumed. Second, the energy extraction phase, involves the conversion of the two glyceraldehyde-3-phosphate molecules into two pyruvate molecules by pyruvate kinase, which is activated by E6 and E7 oncoproteins. This process results in the production of four ATP molecules through substrate-level phosphorylation. Pyruvate is metabolized to acetyl-CoA by pyruvate dehydrogenase, which, in turn, is negatively regulated by pyruvate dehydrogenase kinase 2 (PDK2). PDK2 is activated in the absence of p53, a process induced by E6, avoiding acetyl-CoA production. Moreover, p53 degradation avoids glutaminase 2 (GLS2) activation and glutaminolysis, which in turn decreases α-ketoglutarate levels. Thus, E6 does not permit an optimal function of the Krebs cycle, inducing lactate production by lactate dehydrogenase. E6 prevents the expression of miRNA34a and lactate dehydrogenase deactivation. HPV type is indicated. T arrows indicate inhibition. Black line arrows and thick blue arrows indicate the direction of the reaction.
